Adam6a (MGI:MGI:2676316)
Organism: Mus musculus
Type: Gene Ontology causal activity model

Annotated activities:
- Adam6a has no recorded molecular function [GO_REF:0000015]
Other statements:
- Adam6a (located in cell surface (part of sperm)) [PMID 21339297]
- Adam6a (located in external side of plasma membrane) [PMID 19129510]
- Adam6a (located in sperm head plasma membrane) [PMID 19129510]
- Adam6a (part of protein-containing complex) [PMID 19129510]